Reaction: a 2-amino-4-hydroxypteridine (MNXM146356) + H(+) (MNXM1) + H2O (WATER) = a 2,4-dihydroxypteridine (MNXM146518) + NH4(+) (MNXM729302)
Mass and charge balanced.
Compounds:
- a 2-amino-4-hydroxypteridine (MNXM146356; chebi:73184), C6H3N5O*2, charge 0, SMILES [*]C1=NC2=NC(N)=NC(O)=C2N=C1[*]
- H(+) (MNXM1; mnx:PROTON), H, charge 1, SMILES [H+]
- H2O (WATER; mnx:WATER), H2O, charge 0, SMILES [H]O[H]
- a 2,4-dihydroxypteridine (MNXM146518; chebi:73186), C6H2N4O2*2, charge 0, SMILES [*]C1=NC2=NC(O)=NC(O)=C2N=C1[*]
- NH4(+) (MNXM729302; chebi:28938), H4N, charge 1, SMILES [H][N+]([H])([H])[H]

The same reaction in each source database:
- Rhea: a 2-amino-4-hydroxypteridine + H2O + H(+) = a 2,4-dihydroxypteridine + NH4(+)

Names: pterin deaminase
EC numbers: 3.5.4.11 (pterin deaminase)
Source identifiers: Rhea 36055
MetaNetX MNXR167129
